IGLV3-25 (Homo sapiens): relations recorded in Comparative Toxicogenomics Database
Gene-to-gene relations here were derived automatically, often by joining two papers through a shared chemical. They need not mean that one gene acts on the other.

IGLV3-25 has its state changed by ABCC1 [PMID 12018890, 23052202, 26598702]; AQP9 [PMID 15336539, 16968895, 19100828, 23563754, 25953102, 26598702]; CSF3 [PMID 22940758, 26598702]; SLC2A1 [PMID 17064664, 26598702].
IGLV3-25 is affected by Arsenic Trioxide [PMID 26598702]; CGP 52608 [PMID 28238834]; perfluorooctanoic acid [PMID 36326898].
IGLV3-25 is in a complex with RORA.